Pathway: CTP biosynthesis via salvage pathway
Organism: Bacillus anthracis (strain A0248)

Class: Pyrimidine metabolism

Sub-pathway: CTP from cytidine
Step 1 of 3: Uridine kinase, gene udk (BAA_4628), UniProt C3P969, EC 2.7.1.48
  uridine + ATP = UMP + ADP + H(+) [RHEA:16825]
  cytidine + ATP = CMP + ADP + H(+) [RHEA:24674]
  Location: Cytoplasm
  Evidence for the pathway: by sequence model
